Organism: Homo sapiens

Regulation collected from pathway and interaction resources:
- Signalling regulators without a cited paper, each inhibits [this complex]: MAPT [KEGG-MEDICUS]

Target: MT-ND1+MT-ND2+MT-ND3+MT-ND4+MT-ND5+MT-ND6+NDUFA1+NDUFA10+NDUFA11+NDUFA12+NDUFA13+NDUFA2+NDUFA3+NDUFA4+NDUFA5+NDUFA6+NDUFA7+NDUFA8+NDUFA9+NDUFAB1+NDUFB1+NDUFB10+NDUFB11+NDUFB2+NDUFB3+NDUFB4+NDUFB5+NDUFB6+NDUFB7+NDUFB8+NDUFB9+NDUFC1+NDUFC2+NDUFS1+NDUFS2+NDUFS3+NDUFS4+NDUFS5+NDUFS6+NDUFS7+NDUFS8+NDUFV1+NDUFV2+NDUFV3
Identifier: complex of O00217_O00483_O14561_O15239_O43181_O43674_O43676_O43677_O43678_O43920_O75251_O75306_O75380_O75438_O75489_O95139_O95167_O95168_O95169_O95178_O95182_O95298_O95299_O96000_P03886_P03891_P03897_P03905_P03915_P03923_P17568_P19404_P28331_P49821_P51970_P56181_P56556_Q16718_Q16795_Q86Y39_Q9NX14_Q9P0J0_Q9UI09_Q9Y6M9